Reaction: formamide [side 1] = formamide [side 2]
Mass and charge balanced. Transport between compartments.
Compounds:
- formamide (MNXM1231; chebi:16397), CH3NO, charge 0, SMILES [H]C(=O)N([H])[H]

The same reaction in each source database:
- BiGG: Formamide [model boundary] = Formamide [extracellular]
- BiGG: Formamide [periplasm] = Formamide [extracellular]
- BiGG: Formamide [periplasm] = Formamide [cytosol]
- Rhea: formamide(out) = formamide(in)
- ModelSEED: Formamide [inside] = Formamide [outside]

Names: Formamide exchange; Formamide transport via diffusion extracellular to periplasm; Formamide transport; F or mamide efflux; FRMDt; Formamide efflux; TR_met825_c_p

Source identifiers: BiGG EX_frmd_e, BiGG FOAMtex, BiGG FOAMtrpp, Rhea 74387, ModelSEED rxn13708, ModelSEED rxn33301
MetaNetX MNXR99611
